CDC9 (SGD:S000002323)
Organism: Saccharomyces cerevisiae S288C
Type: Gene Ontology causal activity model

Annotated activities:
- CDC9 has DNA ligase (ATP) activity [PMID 6347688]
- CDC9 acts in maintenance of DNA trinucleotide repeats [PMID 16079237]
- CDC9 acts in lagging strand elongation [PMID 9759502]
- CDC9 acts in DNA recombination [PMID 9230305]
- CDC9 acts in mitotic cell cycle [PMID 6749599]
- CDC9 acts in base-excision repair [PMID 10052932]
- CDC9 acts in nucleotide-excision repair [PMID 10052932]
Other statements:
- CDC9 (located in mitochondrion) [PMID 10531002]
- CDC9 (located in nucleus) [PMID 10531002]
- DNA ligase (ATP) activity